bisphenol F (part 6 of 14)
Homo sapiens, Comparative Toxicogenomics Database, MeSH C000611646

- [bisphenol F co-treated with Fulvestrant] results in decreased methylation of HLA-G gene (PMID 31601247)
- [INS protein co-treated with Dexamethasone co-treated with 1-Methyl-3-isobutylxanthine co-treated with Indomethacin co-treated with bisphenol F] results in increased expression of HLX mRNA (PMID 28628672)
- [INS protein co-treated with Dexamethasone co-treated with 1-Methyl-3-isobutylxanthine co-treated with Indomethacin co-treated with bisphenol F] results in decreased expression of HMBOX1 mRNA (PMID 28628672)
- [INS protein co-treated with Dexamethasone co-treated with 1-Methyl-3-isobutylxanthine co-treated with Indomethacin co-treated with bisphenol F] results in decreased expression of HMGA2 mRNA (PMID 28628672)
- [INS protein co-treated with Dexamethasone co-treated with 1-Methyl-3-isobutylxanthine co-treated with Indomethacin co-treated with bisphenol F] results in increased expression of HMGB2 mRNA (PMID 28628672)
- [bisphenol F co-treated with Fulvestrant] results in decreased methylation of HMGCS1 gene (PMID 31601247)
- [INS protein co-treated with Dexamethasone co-treated with 1-Methyl-3-isobutylxanthine co-treated with Indomethacin co-treated with bisphenol F] results in decreased expression of HMOX1 mRNA (PMID 28628672)
- [INS protein co-treated with Dexamethasone co-treated with 1-Methyl-3-isobutylxanthine co-treated with Indomethacin co-treated with bisphenol F] results in increased expression of HMOX2 mRNA (PMID 28628672)
- [INS protein co-treated with Dexamethasone co-treated with 1-Methyl-3-isobutylxanthine co-treated with Indomethacin co-treated with bisphenol F] results in decreased expression of HNRNPAB mRNA (PMID 28628672)
- [INS protein co-treated with Dexamethasone co-treated with 1-Methyl-3-isobutylxanthine co-treated with Indomethacin co-treated with bisphenol F] results in increased expression of HNRNPH1 mRNA (PMID 28628672)
- [INS protein co-treated with Dexamethasone co-treated with 1-Methyl-3-isobutylxanthine co-treated with Indomethacin co-treated with bisphenol F] results in increased expression of HNRNPH3 mRNA (PMID 28628672)
- [INS protein co-treated with Dexamethasone co-treated with 1-Methyl-3-isobutylxanthine co-treated with Indomethacin co-treated with bisphenol F] results in increased expression of HNRNPL mRNA (PMID 28628672)
- [INS protein co-treated with Dexamethasone co-treated with 1-Methyl-3-isobutylxanthine co-treated with Indomethacin co-treated with bisphenol F] results in increased expression of HNRNPR mRNA (PMID 28628672)
- [INS protein co-treated with Dexamethasone co-treated with 1-Methyl-3-isobutylxanthine co-treated with Indomethacin co-treated with bisphenol F] results in increased expression of HOMEZ mRNA (PMID 28628672)
- [bisphenol F co-treated with Fulvestrant] results in decreased methylation of HOOK1 gene (PMID 31601247)
- [INS protein co-treated with Dexamethasone co-treated with 1-Methyl-3-isobutylxanthine co-treated with Indomethacin co-treated with bisphenol F] results in decreased expression of HOOK2 mRNA (PMID 28628672)
- [INS protein co-treated with Dexamethasone co-treated with 1-Methyl-3-isobutylxanthine co-treated with Indomethacin co-treated with bisphenol F] results in decreased expression of HOXA7 mRNA (PMID 28628672)
- [bisphenol F co-treated with Fulvestrant] results in decreased methylation of HOXB3 gene (PMID 31601247)
- [INS protein co-treated with Dexamethasone co-treated with 1-Methyl-3-isobutylxanthine co-treated with Indomethacin co-treated with bisphenol F] results in increased expression of HOXC9 mRNA (PMID 28628672)
- [INS protein co-treated with Dexamethasone co-treated with 1-Methyl-3-isobutylxanthine co-treated with Indomethacin co-treated with bisphenol F] results in decreased expression of HP mRNA (PMID 28628672)
- [INS protein co-treated with Dexamethasone co-treated with 1-Methyl-3-isobutylxanthine co-treated with Indomethacin co-treated with bisphenol F] results in decreased expression of HPDL mRNA (PMID 28628672)
- [bisphenol F co-treated with Fulvestrant] results in decreased methylation of HS3ST3B1 gene (PMID 31601247)
- [INS protein co-treated with Dexamethasone co-treated with 1-Methyl-3-isobutylxanthine co-treated with Indomethacin co-treated with bisphenol F] results in decreased expression of HSP90AB1 mRNA (PMID 28628672)
- [INS protein co-treated with Dexamethasone co-treated with 1-Methyl-3-isobutylxanthine co-treated with Indomethacin co-treated with bisphenol F] results in decreased expression of HSPA12A mRNA (PMID 28628672)
- [INS protein co-treated with Dexamethasone co-treated with 1-Methyl-3-isobutylxanthine co-treated with Indomethacin co-treated with bisphenol F] results in increased expression of HSPA1A mRNA (PMID 28628672)
- [INS protein co-treated with Dexamethasone co-treated with 1-Methyl-3-isobutylxanthine co-treated with Indomethacin co-treated with bisphenol F] results in increased expression of HSPBP1 mRNA (PMID 28628672)
- [INS protein co-treated with Dexamethasone co-treated with 1-Methyl-3-isobutylxanthine co-treated with Indomethacin co-treated with bisphenol F] results in decreased expression of HSPD1 mRNA (PMID 28628672)
- [INS protein co-treated with Dexamethasone co-treated with 1-Methyl-3-isobutylxanthine co-treated with Indomethacin co-treated with bisphenol F] results in decreased expression of HSPD1P6 mRNA (PMID 28628672)
- [INS protein co-treated with Dexamethasone co-treated with 1-Methyl-3-isobutylxanthine co-treated with Indomethacin co-treated with bisphenol F] results in increased expression of HSPE1 mRNA (PMID 28628672)
- [INS protein co-treated with Dexamethasone co-treated with 1-Methyl-3-isobutylxanthine co-treated with Indomethacin co-treated with bisphenol F] results in decreased expression of HTT mRNA (PMID 28628672)
- [bisphenol F co-treated with Fulvestrant] results in increased methylation of HUNK gene (PMID 31601247)
- [INS protein co-treated with Dexamethasone co-treated with 1-Methyl-3-isobutylxanthine co-treated with Indomethacin co-treated with bisphenol F] results in decreased expression of HUWE1 mRNA (PMID 28628672)
- [INS protein co-treated with Dexamethasone co-treated with 1-Methyl-3-isobutylxanthine co-treated with Indomethacin co-treated with bisphenol F] results in increased expression of HYLS1 mRNA (PMID 28628672)
- [INS protein co-treated with Dexamethasone co-treated with 1-Methyl-3-isobutylxanthine co-treated with Indomethacin co-treated with bisphenol F] affects the expression of HYPK mRNA (PMID 28628672)
- [INS protein co-treated with Dexamethasone co-treated with 1-Methyl-3-isobutylxanthine co-treated with Indomethacin co-treated with bisphenol F] results in decreased expression of IARS2 mRNA (PMID 28628672)
- [INS protein co-treated with Dexamethasone co-treated with 1-Methyl-3-isobutylxanthine co-treated with Indomethacin co-treated with bisphenol F] results in decreased expression of ICA1 mRNA (PMID 28628672)
- [INS protein co-treated with Dexamethasone co-treated with 1-Methyl-3-isobutylxanthine co-treated with Indomethacin co-treated with bisphenol F] results in increased expression of ID1 mRNA (PMID 28628672)
- [bisphenol F co-treated with Fulvestrant] results in decreased methylation of ID2 gene (PMID 31601247)
- [INS protein co-treated with Dexamethasone co-treated with 1-Methyl-3-isobutylxanthine co-treated with Indomethacin co-treated with bisphenol F] results in increased expression of IFI30 mRNA (PMID 28628672)
- [INS protein co-treated with Dexamethasone co-treated with 1-Methyl-3-isobutylxanthine co-treated with Indomethacin co-treated with bisphenol F] results in increased expression of IFITM1 mRNA (PMID 28628672)
- [INS protein co-treated with Dexamethasone co-treated with 1-Methyl-3-isobutylxanthine co-treated with Indomethacin co-treated with bisphenol F] results in increased expression of IFITM2 mRNA (PMID 28628672)
- [INS protein co-treated with Dexamethasone co-treated with 1-Methyl-3-isobutylxanthine co-treated with Indomethacin co-treated with bisphenol F] results in increased expression of IFITM3 mRNA (PMID 28628672)
- [INS protein co-treated with Dexamethasone co-treated with 1-Methyl-3-isobutylxanthine co-treated with Indomethacin co-treated with bisphenol F] results in increased expression of IFITM4P mRNA (PMID 28628672)
- [bisphenol F co-treated with Lipopolysaccharides] results in increased expression of IFNG mRNA (PMID 34774955)
- [bisphenol F co-treated with Fulvestrant] results in increased methylation of IFT140 gene (PMID 31601247)
- [INS protein co-treated with Dexamethasone co-treated with 1-Methyl-3-isobutylxanthine co-treated with Indomethacin co-treated with bisphenol F] results in decreased expression of IFT46 mRNA (PMID 28628672)
- [INS protein co-treated with Dexamethasone co-treated with 1-Methyl-3-isobutylxanthine co-treated with Indomethacin co-treated with bisphenol F] results in increased expression of IFT74 mRNA (PMID 28628672)
- [INS protein co-treated with Dexamethasone co-treated with 1-Methyl-3-isobutylxanthine co-treated with Indomethacin co-treated with bisphenol F] results in decreased expression of IGF2BP1 mRNA (PMID 28628672)
- [bisphenol F co-treated with Fulvestrant] results in decreased methylation of IGF2BP3 gene (PMID 31601247)
- [INS protein co-treated with Dexamethasone co-treated with 1-Methyl-3-isobutylxanthine co-treated with Indomethacin co-treated with bisphenol F] results in decreased expression of IGF2BP3 mRNA (PMID 28628672)
- [INS protein co-treated with Dexamethasone co-treated with 1-Methyl-3-isobutylxanthine co-treated with Indomethacin co-treated with bisphenol F] results in decreased expression of IGIP mRNA (PMID 28628672)
- [INS protein co-treated with Dexamethasone co-treated with 1-Methyl-3-isobutylxanthine co-treated with Indomethacin co-treated with bisphenol F] results in decreased expression of IGLL3P mRNA (PMID 28628672)
- [INS protein co-treated with Dexamethasone co-treated with 1-Methyl-3-isobutylxanthine co-treated with Indomethacin co-treated with bisphenol F] results in increased expression of IK mRNA (PMID 28628672)
- [bisphenol F co-treated with Lipopolysaccharides] results in increased expression of IL17A mRNA (PMID 34774955)
- [INS protein co-treated with Dexamethasone co-treated with 1-Methyl-3-isobutylxanthine co-treated with Indomethacin co-treated with bisphenol F] results in increased expression of IL1R1 mRNA (PMID 28628672)
- [INS protein co-treated with Dexamethasone co-treated with 1-Methyl-3-isobutylxanthine co-treated with Indomethacin co-treated with bisphenol F] results in increased expression of IL1RAP mRNA (PMID 28628672)
- [INS protein co-treated with Dexamethasone co-treated with 1-Methyl-3-isobutylxanthine co-treated with Indomethacin co-treated with bisphenol F] results in decreased expression of ILF3 mRNA (PMID 28628672)
- [INS protein co-treated with Dexamethasone co-treated with 1-Methyl-3-isobutylxanthine co-treated with Indomethacin co-treated with bisphenol F] results in increased expression of ILK mRNA (PMID 28628672)
- [INS protein co-treated with Dexamethasone co-treated with 1-Methyl-3-isobutylxanthine co-treated with Indomethacin co-treated with bisphenol F] results in decreased expression of IMMT mRNA (PMID 28628672)
- [INS protein co-treated with Dexamethasone co-treated with 1-Methyl-3-isobutylxanthine co-treated with Indomethacin co-treated with bisphenol F] results in increased expression of INA mRNA (PMID 28628672)
- [INS protein co-treated with Dexamethasone co-treated with 1-Methyl-3-isobutylxanthine co-treated with Indomethacin co-treated with bisphenol F] results in decreased expression of INF2 mRNA (PMID 28628672)
- [INS protein co-treated with Dexamethasone co-treated with 1-Methyl-3-isobutylxanthine co-treated with Indomethacin co-treated with bisphenol F] results in increased expression of INF2 mRNA (PMID 28628672)
- [INS protein co-treated with Dexamethasone co-treated with 1-Methyl-3-isobutylxanthine co-treated with Indomethacin co-treated with bisphenol F] results in increased expression of INHBB mRNA (PMID 28628672)
- [INS protein co-treated with Dexamethasone co-treated with 1-Methyl-3-isobutylxanthine co-treated with Indomethacin co-treated with bisphenol F] results in decreased expression of INO80 mRNA (PMID 28628672)
- [INS protein co-treated with Dexamethasone co-treated with 1-Methyl-3-isobutylxanthine co-treated with Indomethacin co-treated with bisphenol F] results in decreased expression of INPPL1 mRNA (PMID 28628672)
- [bisphenol F co-treated with Dexamethasone co-treated with 1-Methyl-3-isobutylxanthine co-treated with INS protein] results in increased expression of LPL mRNA (PMID 33865937)
- [bisphenol F co-treated with Dexamethasone co-treated with 1-Methyl-3-isobutylxanthine co-treated with INS protein] results in increased expression of LPL protein (PMID 33865937)
- [bisphenol F co-treated with Dexamethasone co-treated with 1-Methyl-3-isobutylxanthine co-treated with INS protein] results in increased expression of PPARG mRNA (PMID 33865937)
- [bisphenol F co-treated with Dexamethasone co-treated with 1-Methyl-3-isobutylxanthine co-treated with INS protein] results in increased expression of PPARG protein (PMID 33865937)
- [INS protein co-treated with Dexamethasone co-treated with 1-Methyl-3-isobutylxanthine co-treated with Indomethacin co-treated with bisphenol F] affects the expression of NDFIP1 mRNA (PMID 28628672)
- [INS protein co-treated with Dexamethasone co-treated with 1-Methyl-3-isobutylxanthine co-treated with Indomethacin co-treated with bisphenol F] affects the expression of NMB mRNA (PMID 28628672)
- [INS protein co-treated with Dexamethasone co-treated with 1-Methyl-3-isobutylxanthine co-treated with Indomethacin co-treated with bisphenol F] affects the expression of PDGFD mRNA (PMID 28628672)
- [INS protein co-treated with Dexamethasone co-treated with 1-Methyl-3-isobutylxanthine co-treated with Indomethacin co-treated with bisphenol F] affects the expression of SEM1 mRNA (PMID 28628672)
- [INS protein co-treated with Dexamethasone co-treated with 1-Methyl-3-isobutylxanthine co-treated with Indomethacin co-treated with bisphenol F] affects the expression of UBA1 mRNA (PMID 28628672)
- [INS protein co-treated with Dexamethasone co-treated with 1-Methyl-3-isobutylxanthine co-treated with Indomethacin co-treated with bisphenol F] results in decreased expression of INVS mRNA (PMID 28628672)
- [INS protein co-treated with Dexamethasone co-treated with 1-Methyl-3-isobutylxanthine co-treated with Indomethacin co-treated with bisphenol F] results in decreased expression of ISG15 mRNA (PMID 28628672)
- [INS protein co-treated with Dexamethasone co-treated with 1-Methyl-3-isobutylxanthine co-treated with Indomethacin co-treated with bisphenol F] results in decreased expression of IST1 mRNA (PMID 28628672)
- [INS protein co-treated with Dexamethasone co-treated with 1-Methyl-3-isobutylxanthine co-treated with Indomethacin co-treated with bisphenol F] results in decreased expression of ITGB5 mRNA (PMID 28628672)
- [INS protein co-treated with Dexamethasone co-treated with 1-Methyl-3-isobutylxanthine co-treated with Indomethacin co-treated with bisphenol F] results in decreased expression of ITPR3 mRNA (PMID 28628672)
- [INS protein co-treated with Dexamethasone co-treated with 1-Methyl-3-isobutylxanthine co-treated with Indomethacin co-treated with bisphenol F] results in decreased expression of ITPRIP mRNA (PMID 28628672)
- [INS protein co-treated with Dexamethasone co-treated with 1-Methyl-3-isobutylxanthine co-treated with Indomethacin co-treated with bisphenol F] results in decreased expression of IWS1 mRNA (PMID 28628672)
- [INS protein co-treated with Dexamethasone co-treated with 1-Methyl-3-isobutylxanthine co-treated with Indomethacin co-treated with bisphenol F] results in decreased expression of JAM3 mRNA (PMID 28628672)
- [INS protein co-treated with Dexamethasone co-treated with 1-Methyl-3-isobutylxanthine co-treated with Indomethacin co-treated with bisphenol F] results in decreased expression of JUP mRNA (PMID 28628672)
- [INS protein co-treated with Dexamethasone co-treated with 1-Methyl-3-isobutylxanthine co-treated with Indomethacin co-treated with bisphenol F] results in decreased expression of KANSL2 mRNA (PMID 28628672)
- [INS protein co-treated with Dexamethasone co-treated with 1-Methyl-3-isobutylxanthine co-treated with Indomethacin co-treated with bisphenol F] results in decreased expression of KANSL3 mRNA (PMID 28628672)
- [INS protein co-treated with Dexamethasone co-treated with 1-Methyl-3-isobutylxanthine co-treated with Indomethacin co-treated with bisphenol F] results in decreased expression of KAT2A mRNA (PMID 28628672)
- [INS protein co-treated with Dexamethasone co-treated with 1-Methyl-3-isobutylxanthine co-treated with Indomethacin co-treated with bisphenol F] results in decreased expression of KBTBD11 mRNA (PMID 28628672)
- [INS protein co-treated with Dexamethasone co-treated with 1-Methyl-3-isobutylxanthine co-treated with Indomethacin co-treated with bisphenol F] results in decreased expression of KIAA0232 mRNA (PMID 28628672)
- [INS protein co-treated with Dexamethasone co-treated with 1-Methyl-3-isobutylxanthine co-treated with Indomethacin co-treated with bisphenol F] results in decreased expression of KIAA1549L mRNA (PMID 28628672)
- [INS protein co-treated with Dexamethasone co-treated with 1-Methyl-3-isobutylxanthine co-treated with Indomethacin co-treated with bisphenol F] results in decreased expression of KLHL22 mRNA (PMID 28628672)
- [INS protein co-treated with Dexamethasone co-treated with 1-Methyl-3-isobutylxanthine co-treated with Indomethacin co-treated with bisphenol F] results in decreased expression of KRT31 mRNA (PMID 28628672)
- [INS protein co-treated with Dexamethasone co-treated with 1-Methyl-3-isobutylxanthine co-treated with Indomethacin co-treated with bisphenol F] results in decreased expression of KRT34 mRNA (PMID 28628672)
- [INS protein co-treated with Dexamethasone co-treated with 1-Methyl-3-isobutylxanthine co-treated with Indomethacin co-treated with bisphenol F] results in decreased expression of L3MBTL1 mRNA (PMID 28628672)
- [INS protein co-treated with Dexamethasone co-treated with 1-Methyl-3-isobutylxanthine co-treated with Indomethacin co-treated with bisphenol F] results in decreased expression of L3MBTL2 mRNA (PMID 28628672)
- [INS protein co-treated with Dexamethasone co-treated with 1-Methyl-3-isobutylxanthine co-treated with Indomethacin co-treated with bisphenol F] results in decreased expression of LAMA1 mRNA (PMID 28628672)
- [INS protein co-treated with Dexamethasone co-treated with 1-Methyl-3-isobutylxanthine co-treated with Indomethacin co-treated with bisphenol F] results in decreased expression of LAMA5 mRNA (PMID 28628672)
- [INS protein co-treated with Dexamethasone co-treated with 1-Methyl-3-isobutylxanthine co-treated with Indomethacin co-treated with bisphenol F] results in decreased expression of LARP1 mRNA (PMID 28628672)
- [INS protein co-treated with Dexamethasone co-treated with 1-Methyl-3-isobutylxanthine co-treated with Indomethacin co-treated with bisphenol F] results in decreased expression of LASP1 mRNA (PMID 28628672)
- [INS protein co-treated with Dexamethasone co-treated with 1-Methyl-3-isobutylxanthine co-treated with Indomethacin co-treated with bisphenol F] results in decreased expression of LAT mRNA (PMID 28628672)
- [INS protein co-treated with Dexamethasone co-treated with 1-Methyl-3-isobutylxanthine co-treated with Indomethacin co-treated with bisphenol F] results in decreased expression of LDLRAP1 mRNA (PMID 28628672)
- [INS protein co-treated with Dexamethasone co-treated with 1-Methyl-3-isobutylxanthine co-treated with Indomethacin co-treated with bisphenol F] results in decreased expression of LGMN mRNA (PMID 28628672)
- [INS protein co-treated with Dexamethasone co-treated with 1-Methyl-3-isobutylxanthine co-treated with Indomethacin co-treated with bisphenol F] results in decreased expression of LIAS mRNA (PMID 28628672)
- [INS protein co-treated with Dexamethasone co-treated with 1-Methyl-3-isobutylxanthine co-treated with Indomethacin co-treated with bisphenol F] results in decreased expression of LIG3 mRNA (PMID 28628672)
- [INS protein co-treated with Dexamethasone co-treated with 1-Methyl-3-isobutylxanthine co-treated with Indomethacin co-treated with bisphenol F] results in decreased expression of LINC00312 mRNA (PMID 28628672)
- [INS protein co-treated with Dexamethasone co-treated with 1-Methyl-3-isobutylxanthine co-treated with Indomethacin co-treated with bisphenol F] results in decreased expression of LINC01000 mRNA (PMID 28628672)
- [INS protein co-treated with Dexamethasone co-treated with 1-Methyl-3-isobutylxanthine co-treated with Indomethacin co-treated with bisphenol F] results in decreased expression of LMAN2 mRNA (PMID 28628672)
- [INS protein co-treated with Dexamethasone co-treated with 1-Methyl-3-isobutylxanthine co-treated with Indomethacin co-treated with bisphenol F] results in decreased expression of LMBR1L mRNA (PMID 28628672)
- [INS protein co-treated with Dexamethasone co-treated with 1-Methyl-3-isobutylxanthine co-treated with Indomethacin co-treated with bisphenol F] results in decreased expression of LOXL4 mRNA (PMID 28628672)
- [INS protein co-treated with Dexamethasone co-treated with 1-Methyl-3-isobutylxanthine co-treated with Indomethacin co-treated with bisphenol F] results in decreased expression of LPXN mRNA (PMID 28628672)
- [INS protein co-treated with Dexamethasone co-treated with 1-Methyl-3-isobutylxanthine co-treated with Indomethacin co-treated with bisphenol F] results in decreased expression of LRIG1 mRNA (PMID 28628672)
- [INS protein co-treated with Dexamethasone co-treated with 1-Methyl-3-isobutylxanthine co-treated with Indomethacin co-treated with bisphenol F] results in decreased expression of LRP1 mRNA (PMID 28628672)
- [INS protein co-treated with Dexamethasone co-treated with 1-Methyl-3-isobutylxanthine co-treated with Indomethacin co-treated with bisphenol F] results in decreased expression of LRPAP1 mRNA (PMID 28628672)
- [INS protein co-treated with Dexamethasone co-treated with 1-Methyl-3-isobutylxanthine co-treated with Indomethacin co-treated with bisphenol F] results in decreased expression of LRPPRC mRNA (PMID 28628672)
- [INS protein co-treated with Dexamethasone co-treated with 1-Methyl-3-isobutylxanthine co-treated with Indomethacin co-treated with bisphenol F] results in decreased expression of LRRC37A2 mRNA (PMID 28628672)
- [INS protein co-treated with Dexamethasone co-treated with 1-Methyl-3-isobutylxanthine co-treated with Indomethacin co-treated with bisphenol F] results in decreased expression of LRRC59 mRNA (PMID 28628672)
- [INS protein co-treated with Dexamethasone co-treated with 1-Methyl-3-isobutylxanthine co-treated with Indomethacin co-treated with bisphenol F] results in decreased expression of LTBP1 mRNA (PMID 28628672)
- [INS protein co-treated with Dexamethasone co-treated with 1-Methyl-3-isobutylxanthine co-treated with Indomethacin co-treated with bisphenol F] results in decreased expression of LUC7L mRNA (PMID 28628672)
- [INS protein co-treated with Dexamethasone co-treated with 1-Methyl-3-isobutylxanthine co-treated with Indomethacin co-treated with bisphenol F] results in decreased expression of LY6K mRNA (PMID 28628672)
- [INS protein co-treated with Dexamethasone co-treated with 1-Methyl-3-isobutylxanthine co-treated with Indomethacin co-treated with bisphenol F] results in decreased expression of MADD mRNA (PMID 28628672)
- [INS protein co-treated with Dexamethasone co-treated with 1-Methyl-3-isobutylxanthine co-treated with Indomethacin co-treated with bisphenol F] results in decreased expression of MAGED2 mRNA (PMID 28628672)
- [INS protein co-treated with Dexamethasone co-treated with 1-Methyl-3-isobutylxanthine co-treated with Indomethacin co-treated with bisphenol F] results in decreased expression of MAN1B1 mRNA (PMID 28628672)
- [INS protein co-treated with Dexamethasone co-treated with 1-Methyl-3-isobutylxanthine co-treated with Indomethacin co-treated with bisphenol F] results in decreased expression of MAP3K12 mRNA (PMID 28628672)
- [INS protein co-treated with Dexamethasone co-treated with 1-Methyl-3-isobutylxanthine co-treated with Indomethacin co-treated with bisphenol F] results in decreased expression of MAP3K14 mRNA (PMID 28628672)
- [INS protein co-treated with Dexamethasone co-treated with 1-Methyl-3-isobutylxanthine co-treated with Indomethacin co-treated with bisphenol F] results in decreased expression of MAP3K6 mRNA (PMID 28628672)
- [INS protein co-treated with Dexamethasone co-treated with 1-Methyl-3-isobutylxanthine co-treated with Indomethacin co-treated with bisphenol F] results in decreased expression of MAP4 mRNA (PMID 28628672)
- [INS protein co-treated with Dexamethasone co-treated with 1-Methyl-3-isobutylxanthine co-treated with Indomethacin co-treated with bisphenol F] results in decreased expression of MARCHF5 mRNA (PMID 28628672)
- [INS protein co-treated with Dexamethasone co-treated with 1-Methyl-3-isobutylxanthine co-treated with Indomethacin co-treated with bisphenol F] results in decreased expression of MCFD2 mRNA (PMID 28628672)
- [INS protein co-treated with Dexamethasone co-treated with 1-Methyl-3-isobutylxanthine co-treated with Indomethacin co-treated with bisphenol F] results in decreased expression of MCM2 mRNA (PMID 28628672)
- [INS protein co-treated with Dexamethasone co-treated with 1-Methyl-3-isobutylxanthine co-treated with Indomethacin co-treated with bisphenol F] results in decreased expression of MCOLN1 mRNA (PMID 28628672)
- [INS protein co-treated with Dexamethasone co-treated with 1-Methyl-3-isobutylxanthine co-treated with Indomethacin co-treated with bisphenol F] results in decreased expression of MDN1 mRNA (PMID 28628672)
- [INS protein co-treated with Dexamethasone co-treated with 1-Methyl-3-isobutylxanthine co-treated with Indomethacin co-treated with bisphenol F] results in decreased expression of MEAF6 mRNA (PMID 28628672)
- [INS protein co-treated with Dexamethasone co-treated with 1-Methyl-3-isobutylxanthine co-treated with Indomethacin co-treated with bisphenol F] results in decreased expression of MED12 mRNA (PMID 28628672)
- [INS protein co-treated with Dexamethasone co-treated with 1-Methyl-3-isobutylxanthine co-treated with Indomethacin co-treated with bisphenol F] results in decreased expression of METRNL mRNA (PMID 28628672)
- [INS protein co-treated with Dexamethasone co-treated with 1-Methyl-3-isobutylxanthine co-treated with Indomethacin co-treated with bisphenol F] results in decreased expression of METTL23 mRNA (PMID 28628672)
- [INS protein co-treated with Dexamethasone co-treated with 1-Methyl-3-isobutylxanthine co-treated with Indomethacin co-treated with bisphenol F] results in decreased expression of MGRN1 mRNA (PMID 28628672)
- [INS protein co-treated with Dexamethasone co-treated with 1-Methyl-3-isobutylxanthine co-treated with Indomethacin co-treated with bisphenol F] results in decreased expression of MICAL1 mRNA (PMID 28628672)
- [INS protein co-treated with Dexamethasone co-treated with 1-Methyl-3-isobutylxanthine co-treated with Indomethacin co-treated with bisphenol F] results in decreased expression of MICALL2 mRNA (PMID 28628672)
- [INS protein co-treated with Dexamethasone co-treated with 1-Methyl-3-isobutylxanthine co-treated with Indomethacin co-treated with bisphenol F] results in decreased expression of MIPEP mRNA (PMID 28628672)
- [INS protein co-treated with Dexamethasone co-treated with 1-Methyl-3-isobutylxanthine co-treated with Indomethacin co-treated with bisphenol F] results in decreased expression of MLKL mRNA (PMID 28628672)
- [INS protein co-treated with Dexamethasone co-treated with 1-Methyl-3-isobutylxanthine co-treated with Indomethacin co-treated with bisphenol F] results in decreased expression of MLXIP mRNA (PMID 28628672)
- [INS protein co-treated with Dexamethasone co-treated with 1-Methyl-3-isobutylxanthine co-treated with Indomethacin co-treated with bisphenol F] results in decreased expression of MMP19 mRNA (PMID 28628672)
- [INS protein co-treated with Dexamethasone co-treated with 1-Methyl-3-isobutylxanthine co-treated with Indomethacin co-treated with bisphenol F] results in decreased expression of MORC2-AS1 mRNA (PMID 28628672)
- [INS protein co-treated with Dexamethasone co-treated with 1-Methyl-3-isobutylxanthine co-treated with Indomethacin co-treated with bisphenol F] results in decreased expression of MORC2 mRNA (PMID 28628672)
- [INS protein co-treated with Dexamethasone co-treated with 1-Methyl-3-isobutylxanthine co-treated with Indomethacin co-treated with bisphenol F] results in decreased expression of MOSMO mRNA (PMID 28628672)
- [INS protein co-treated with Dexamethasone co-treated with 1-Methyl-3-isobutylxanthine co-treated with Indomethacin co-treated with bisphenol F] results in decreased expression of MPDZ mRNA (PMID 28628672)
- [INS protein co-treated with Dexamethasone co-treated with 1-Methyl-3-isobutylxanthine co-treated with Indomethacin co-treated with bisphenol F] results in decreased expression of MRFAP1 mRNA (PMID 28628672)
